# Aprepitant (JAN/USP/INN)
KEGG drug D02968
Also called: Aponvie (TN); Emend (TN); Cinvanti (TN)

Properties:
* Formula: C23H21F7N4O3
* Exact mass: 534.1502
* Mol weight: 534.43

Efficacy:
* Anti-emetic, Antidepressant, Antipsychotic, Neurokinin NK1 antagonist

Targets:
* TACR1 (NK1R)

Pathways of the targets:
* Neuroactive ligand-receptor interaction (hsa04080)

Metabolism:
* Enzyme: CYP3A4

Interactions:
* CYP induction: CYP3A4, CYP2C9
* CYP inhibition: CYP3A4

Class:
* Gastrointestinal agent
* DG01762  Antiemetic
* Metabolizing enzyme substrate
* DG01633  CYP3A/CYP3A4 substrate
* DG02913  CYP3A4 substrate
* Metabolizing enzyme inhibitor
* DG02852  CYP3A/CYP3A4 inhibitor
* DG01522  CYP3A4 inhibitor
* Metabolizing enzyme inducer
* DG02886  CYP2C9 inducer
* DG02853  CYP3A/CYP3A4 inducer
* DG01635  CYP3A4 inducer

Classification:
* Anatomical Therapeutic Chemical (ATC) classification > A ALIMENTARY TRACT AND METABOLISM > A04 ANTIEMETICS AND ANTINAUSEANTS > A04A ANTIEMETICS AND ANTINAUSEANTS > A04AD Other antiemetics > A04AD12 Aprepitant
* USP drug classification > Antiemetics > Emetogenic Therapy Adjuncts > Aprepitant
* Therapeutic category of drugs in Japan > 2  Agents affecting individual organs > 23  Digestive organ agents > 239  Miscellaneous > 2391  Antiemetics
* Drug groups > Gastrointestinal agent > DG01762  Antiemetic > DG00066  Aprepitant
* Drug groups > Metabolizing enzyme substrate > DG01633  CYP3A/CYP3A4 substrate > DG02913  CYP3A4 substrate > DG00066  Aprepitant
* Drug groups > Metabolizing enzyme inhibitor > DG02852  CYP3A/CYP3A4 inhibitor > DG01522  CYP3A4 inhibitor > DG00066  Aprepitant
* Drug groups > Metabolizing enzyme inducer > DG02886  CYP2C9 inducer > DG00066  Aprepitant
* Drug groups > Metabolizing enzyme inducer > DG02853  CYP3A/CYP3A4 inducer > DG01635  CYP3A4 inducer > DG00066  Aprepitant
* Target-based classification of drugs > G Protein-coupled receptors > Rhodopsin family > Tachykinin > TACR1 (NK1R)
* New drug approvals in the USA [br08319.html] > New molecular entities and new therapeutic biological products
* New drug approvals in Europe [br08329.html] > European public assessment reports (EPAR) authorised medicine
* New drug approvals in Japan [br08318.html] > Drugs with new active ingredients
* New drug approvals in the USA, Europe and Japan [br08328.html] > Approval dates by FDA, EMA and PMDA
* Drug metabolizing enzymes and transporters [br08309.html] > Drug metabolizing enzymes
* Prodrugs [br08324.html]

Comment:
* Antiemetic in chemotherapy-induced emesis, Treatment of psychiatric conditions
* Same as: C21555
* Therapeutic category: 2391
* ATC code: A04AD12
* Chemical structure group: DG00066
* Product (DG00066): D02968<JP/US> D06597<JP/US>

Cross-references:
* CAS: 170729-80-3
* PubChem: 17397125
* PDB-CCD: GBQ[PDBj]
* LigandBox: D02968
* NIKKAJI: J1.059.639D
